One subsystem of Lesiczka2024 - Genome-scale Metabolic Model Midichloria mitochondrii (BioModels MODEL2404170001), a genome-scale metabolic model of Candidatus Midichloria mitochondrii: 3 reactions and 1 gene.
The model assigns no subsystems; reactions are grouped by the KEGG pathway of their KEGG reaction, so a group may be only a fragment of its pathway.

reaction | equation | compartment | EC | gene rule | PMID
Glycerophosphodiester phosphodiesterase (Glycerophosphoethanolamine) | Sn-Glycero-3-phosphoethanolamine + H2O → Ethanolamine + Glycerol 3-phosphate + H+ | cytosol | 3.1.4.2, 3.1.4.46 | - | -
Glycerol 3 phosphate dehydrogenase  NAD | Dihydroxyacetone phosphate + H+ + NADH ⇌ Glycerol 3-phosphate + NAD+ | cytosol | 1.1.1.8, 1.1.1.94 | Ir9_Mm_01369 | -
Glycerol-3-phosphate dehydrogenase (NADP) | Glycerol 3-phosphate + NADP+ ⇌ Dihydroxyacetone phosphate + H+ + NADPH | cytosol | 1.1.1.94 | Ir9_Mm_01369 | -

Subsystem: Glycerophospholipid metabolism